# (13S,14R)-13-O-acetyl-1-hydroxy-N-methylcanadine 8-hydroxylase
EC 1.14.14.167
Class: Oxidoreductases > Acting on paired donors, with incorporation or reduction of molecular oxygen > With reduced flavin or flavoprotein as one donor, and incorporation of one atom of oxygen into the other donor
Systematic name: (13S,14R)-13-O-acetyl-1-hydroxy-cis-N-methylcanadine 8-hydroxylase,[reduced NADPH---hemoprotein reductase]:oxygen oxidoreductase (8-hydroxylating)
Also called: CYP82X1 (gene name)

Reaction:
  (13S,14R)-13-O-acetyl-1-hydroxy-cis-N-methylcanadine + [reduced NADPH---hemoprotein reductase] + O2 = (13S,14R)-13-O-acetyl-1,8-dihydroxy-cis-N-methylcanadine + [oxidized NADPH---hemoprotein reductase] + H2O

Reactions in KEGG:
  (13S,14R)-13-O-Acetyl-1-hydroxy-cis-N-methylcanadine + [Reduced NADPH---hemoprotein reductase] + Oxygen <=> (13S,14R)-13-O-Acetyl-1,8-dihydroxy-cis-N-methylcanadine + [Oxidized NADPH---hemoprotein reductase] + H2O (R11690)

Substrates:
  (13S,14R)-13-O-acetyl-1-hydroxy-cis-N-methylcanadine; [reduced NADPH---hemoprotein reductase]; O2

Products:
  (13S,14R)-13-O-acetyl-1,8-dihydroxy-cis-N-methylcanadine; [oxidized NADPH---hemoprotein reductase]; H2O

Pathways:
  Isoquinoline alkaloid biosynthesis (map00950)
  Metabolic pathways (map01100)
  Biosynthesis of secondary metabolites (map01110)

Comment:
  This cytochrome P-450 (heme-thiolate) enzyme, characterized from the plant Papaver somniferum (opium poppy), participates in the biosynthesis of the isoquinoline alkaloid noscapine.

Orthologs:
  (13S,14R)-13-O-acetyl-1-hydroxy-N-methylcanadine 8-hydroxylase (CYP82X1, K22096)

History:
  EC 1.14.14.167 created 2018

References:
  Dang TT et al. Acetylation serves as a protective group in noscapine biosynthesis in opium poppy. Nat Chem Biol 11:104-6 (2015) PMID:25485687
  Li Y and Smolke CD. Engineering biosynthesis of the anticancer alkaloid noscapine in yeast. Nat Commun 7:12137 (2016) PMID:27378283
  Li Y et al. Complete biosynthesis of noscapine and halogenated alkaloids in yeast. Proc Natl Acad Sci U S A 115:E3922-E3931 (2018) PMID:29610307
